Key pathways of sphingolipid metabolism
Unbalanced Sphingolipid Metabolism and Its Implications for the Pathogenesis of Psoriasis. Katarzyna Bocheńska, et al. Molecules. 2020 Mar;25(5):1130. PMC7179243, F1

Key pathways of sphingolipid metabolism. De novo synthesis (1) of ceramide occurs mainly on the outer membrane. Ketosphinganine is formed as a result of the condensation of palmityl-CoA and serine. In the next stage, 3-ketosphinganine is rapidly converted to sphinganine. A fatty acid residue is attached to the sphinganine molecule, resulting in the formation of dihydroceramide. The final stage of de novo ceramide synthesis is desaturation, consisting in the formation of a double bond between carbons 4 and 5 in a dihydroceramide molecule. Then, ceramide is transported to the Golgi apparatus and metabolised to other sphingolipid groups. In lysosomes, the synthesis of ceramide from sphingosine under the influence of ceramide synthase is called the salvage pathway (2), where complex sphingolipids are digested to sphingosine, which can be transported to various cellular compartments. Ceramide may also be synthesized in the mitochondria-associated membranes (3).
